# (Z)-3,5-Hexadienyl butyrate
KEGG compound C08489

Properties
Formula: C10H16O2
Exact mass: 168.1150
Mol weight: 168.23

Cross-references
CAS: 69925-34-4
PubChem: 10682
KNApSAcK: C00001312
NIKKAJI: J2.766.054A
